Automatic matches of the figure's words to Homo sapiens gene names (unchecked): EGF, EGFR, CD44, GRB2, KRAS, BDNF

Caption: Characterization of sensitivity to the treatment of tumor stem cells. The tumor microenvironment has a high level of cellular heterogeneity. Our work identified and separated tumor stem cells (HNCSCs) from non-stem tumor cells (non-HNCSCs) using the CD44, CD117, CD133 or ALDH markers. We suggest that the up-regulation of these genes in cancer stem cells may be associated with HIF-1A-dependent KRAS downstream signaling by different types of EGFR mutations and crosstalk with TRKB in head and neck cancer. It is known that gene expression is extremely variable among the tumor subsets of HNC. Limitations of our study were the small sample size and the difficulties maintaining the tumor stem cells in primary tumors due to their extreme fragility. When comparing these two cell lines, we found that HNCSCs are more sensitive to the combination of drugs with Cetuximab plus Paclitaxel which can be justified by the high expression of EGFR and KRAS in this cell line (HNCSCs).
Paper: Treatment effects of the EGFR pathway drugs on head and neck cancer stem cells. Glaucia Maria de Mendonça Fernandes, et al. Am J Cancer Res. 2022;12(9):4196-4210. PMC9548020, F5
Pathway figure: Treatment effects of the EGFR pathway drugs on head and neck cancer stem cells
